MEPCE (methylphosphate capping enzyme)
Signalling relations curated in SPIKE. Organism: Homo sapiens.

- Interacts with: TRIM28 [PMID 17643375]; HNRNPK [PMID 17643375]